MNXR171441: 3-(aryl)acrylate reductase

Reaction: oxidized [electron-transfer flavoprotein] + indole-3-propanoate = reduced [electron-transfer flavoprotein] + (E)-3-(indol-3-yl)acrylate
Not balanced or not checked.
Compounds:
- oxidized [electron-transfer flavoprotein] (MNXM1090203; rheaG:10685)
- indole-3-propanoate (MNXM57347; chebi:82916), C11H10NO2, charge -1, SMILES O=C([O-])CCC1=CNC2=C1C=CC=C2
- reduced [electron-transfer flavoprotein] (MNXM1090204; rheaG:10686)
- (E)-3-(indol-3-yl)acrylate (MNXM1368685; chebi:131929), C11H8NO2, charge -1, SMILES O=C([O-])/C=C/C1=CNC2=C1C=CC=C2
EC numbers: 1.3.8.15 (3-(aryl)acrylate reductase)

The same reaction in each source database:
- Rhea 60104: indole-3-propanoate + oxidized [electron-transfer flavoprotein] + H(+) = (E)-3-(indol-3-yl)acrylate + reduced [electron-transfer flavoprotein]
